Improving GD T cell functions by TLRs in combinatorial therapy
Insights into the Relationship between Toll Like Receptors and Gamma Delta T Cell Responses. Asif Amin Dar, et al. Front Immunol. 2014;5:366. PMC4116803, Figure 1

Improving γδ T cell functions by TLRs in combinatorial therapy. (A) TLR agonists induce effector function of γδ T cells through IFN-γ, TNF-α, IL-6 secretion, and increased expression of CD107a. (B) IFN-γ, TNF-α, and IL-6 secreted by γδ T cells and TLR agonists promote the maturation of dendritic cell. (C) γδ T cells upregulate CD86 and MHC I expression on DCs and are themselves activated through up-regulation of CD25, CD69, and cytokine production thereby modulating each other’s function. (D) Co-stimulation of γδ T cells with TLR agonists and IL-1β secreted by dendritic cells promote their polarization toward IL17 producing cells. (E) γδ TCR also recognizes the specific molecular patterns such as IPP, which are induced upon inhibition of mevalonate pathway by bisphosphonates. Moreover, NKG2D receptor on γδ T cells recognizes MICA/B or ULBP expressed on tumor cells. This binding enhances release of perforins and granzymes by the γδ T cells leading to tumor cell lysis. (F) TLR agonists act as adjuvants and can induce CD54 expression and downregulation of MHC class 1 on tumor cells. Interaction between CD54 and its ligand CD11a/CD18 trigger effector functions in γδ T cells. Downregulation of MHC class 1 molecule on tumor cells result in reduced signaling through the inhibitory receptor NKG2A on γδ T cells, which enhances the cytotoxic potential of γδ T cell.

Possible Homo sapiens genes, matched automatically to the figure's text: KLHL27, CD69, CD86, MICA
